# Guanylyl cyclase-D
Class: catalytic receptor
Family: Transmembrane guanylyl cyclases
Genes: mouse Gucy2d; rat Gucy2d

Ligands:
- uroguanylin [GUCA2B] (agonist, binding; human)